Gluconeogenesis: steps and enzymes across species

Class: Carbohydrate biosynthesis. Curated in 896 organisms.

Members:
- Triosephosphate isomerase (EC 5.3.1.1), 604 proteins: D-glyceraldehyde 3-phosphate = dihydroxyacetone phosphate
- Glucose-6-phosphate isomerase (EC 5.3.1.9), 542 proteins: alpha-D-glucose 6-phosphate = beta-D-fructose 6-phosphate
- Fructose-1,6-bisphosphatase class 1 (EC 3.1.3.11), 284 proteins: beta-D-fructose 1,6-bisphosphate + H2O = beta-D-fructose 6-phosphate + phosphate
- Phosphoenolpyruvate carboxykinase (ATP) (EC 4.1.1.49), 276 proteins: oxaloacetate + ATP = phosphoenolpyruvate + ADP + CO2
- Phosphoenolpyruvate carboxykinase [GTP] (EC 4.1.1.32), 81 proteins: oxaloacetate + GTP = phosphoenolpyruvate + GDP + CO2
- Fructose-1,6-bisphosphatase class 3 (EC 3.1.3.11), 67 proteins: beta-D-fructose 1,6-bisphosphate + H2O = beta-D-fructose 6-phosphate + phosphate
- Triosephosphate isomerase (EC 5.3.1.1, 4.2.3.3), 22 proteins: dihydroxyacetone phosphate = methylglyoxal + phosphate; D-glyceraldehyde 3-phosphate = dihydroxyacetone phosphate
- Fructose-1,6-bisphosphatase class 1 1 (EC 3.1.3.11), 16 proteins: beta-D-fructose 1,6-bisphosphate + H2O = beta-D-fructose 6-phosphate + phosphate
- Fructose-1,6-bisphosphatase class 1 2 (EC 3.1.3.11), 16 proteins: beta-D-fructose 1,6-bisphosphate + H2O = beta-D-fructose 6-phosphate + phosphate
- Fructose-1,6-bisphosphatase class 2 (EC 3.1.3.11), 15 proteins: beta-D-fructose 1,6-bisphosphate + H2O = beta-D-fructose 6-phosphate + phosphate
- Glucose-6-phosphate isomerase 1 (EC 5.3.1.9), 13 proteins: alpha-D-glucose 6-phosphate = beta-D-fructose 6-phosphate
- Glucose-6-phosphate isomerase 2 (EC 5.3.1.9), 13 proteins: alpha-D-glucose 6-phosphate = beta-D-fructose 6-phosphate
- L-serine dehydratase (EC 4.3.1.17), 13 proteins: L-serine = pyruvate + NH4(+)
- Triosephosphate isomerase, cytosolic (EC 5.3.1.1), 12 proteins: D-glyceraldehyde 3-phosphate = dihydroxyacetone phosphate
- Phosphoenolpyruvate synthase (EC 2.7.9.2), 11 proteins: pyruvate + ATP + H2O = phosphoenolpyruvate + AMP + phosphate + 2 H(+)
- Fructose-1,6-bisphosphate aldolase/phosphatase (EC 3.1.3.11, 4.1.2.13), 11 proteins: beta-D-fructose 1,6-bisphosphate + H2O = beta-D-fructose 6-phosphate + phosphate; beta-D-fructose 1,6-bisphosphate = D-glyceraldehyde 3-phosphate + dihydroxyacetone phosphate
- Glucose-6-phosphatase catalytic subunit 1 (EC 3.1.3.9), 8 proteins: D-glucose 6-phosphate + H2O = D-glucose + phosphate
- Fructose-bisphosphate aldolase B (EC 4.1.2.13), 7 proteins: beta-D-fructose 1,6-bisphosphate = D-glyceraldehyde 3-phosphate + dihydroxyacetone phosphate; beta-D-fructose 1-phosphate = D-glyceraldehyde + dihydroxyacetone phosphate
- Fructose-1,6-bisphosphatase 1 (EC 3.1.3.11), 7 proteins: beta-D-fructose 1,6-bisphosphate + H2O = beta-D-fructose 6-phosphate + phosphate
- Phosphoenolpyruvate carboxykinase, cytosolic [GTP] (EC 4.1.1.32, 2.7.11.-), 7 proteins: oxaloacetate + GTP = phosphoenolpyruvate + GDP + CO2; L-seryl-[protein] + GTP = O-phospho-L-seryl-[protein] + GDP + H(+)
- Pyruvate carboxylase (EC 6.4.1.1), 6 proteins: hydrogencarbonate + pyruvate + ATP = oxaloacetate + ADP + phosphate + H(+)
- Probable phosphoenolpyruvate synthase (EC 2.7.9.2), 6 proteins: pyruvate + ATP + H2O = phosphoenolpyruvate + AMP + phosphate + 2 H(+)
- Fructose-1,6-bisphosphatase isozyme 2 (EC 3.1.3.11), 5 proteins: beta-D-fructose 1,6-bisphosphate + H2O = beta-D-fructose 6-phosphate + phosphate
- Glucose-6-phosphatase 3 (EC 3.1.3.9), 5 proteins: D-glucose 6-phosphate + H2O = D-glucose + phosphate
- Probable glucose-6-phosphate isomerase (EC 5.3.1.9), 5 proteins: alpha-D-glucose 6-phosphate = beta-D-fructose 6-phosphate
- Pyruvate carboxylase, mitochondrial (EC 6.4.1.1), 4 proteins: hydrogencarbonate + pyruvate + ATP = oxaloacetate + ADP + phosphate + H(+)
- L-serine dehydratase/L-threonine deaminase (EC 4.3.1.17, 4.3.1.19), 4 proteins: L-serine = pyruvate + NH4(+); L-threonine = 2-oxobutanoate + NH4(+)
- Phosphoenolpyruvate carboxykinase (ATP) 1 (EC 4.1.1.49), 4 proteins: oxaloacetate + ATP = phosphoenolpyruvate + ADP + CO2
- Phosphoenolpyruvate carboxykinase (ATP) 2 (EC 4.1.1.49), 4 proteins: oxaloacetate + ATP = phosphoenolpyruvate + ADP + CO2
- Fructose-1,6-bisphosphatase (EC 3.1.3.11), 4 proteins: beta-D-fructose 1,6-bisphosphate + H2O = beta-D-fructose 6-phosphate + phosphate
- Fructose-1,6-bisphosphatase class 1 3 (EC 3.1.3.11), 3 proteins: beta-D-fructose 1,6-bisphosphate + H2O = beta-D-fructose 6-phosphate + phosphate
- Triosephosphate isomerase 1 (EC 5.3.1.1), 3 proteins: D-glyceraldehyde 3-phosphate = dihydroxyacetone phosphate
- Pyruvate carboxylase subunit A (EC 6.4.1.1), 3 proteins: hydrogencarbonate + pyruvate + ATP = oxaloacetate + ADP + phosphate + H(+)
- Glucose-6-phosphatase 2 (EC 3.1.3.9), 2 proteins: D-glucose 6-phosphate + H2O = D-glucose + phosphate
- Phosphoenolpyruvate carboxykinase [GTP], mitochondrial (EC 4.1.1.32, 2.7.11.-), 2 proteins: oxaloacetate + GTP = phosphoenolpyruvate + GDP + CO2; L-threonyl-[protein] + ATP = O-phospho-L-threonyl-[protein] + ADP + H(+)
- Probable L-serine dehydratase, alpha chain (EC 4.3.1.17), 2 proteins: L-serine = pyruvate + NH4(+)
- Probable triosephosphate isomerase 2 (EC 5.3.1.1), 2 proteins: D-glyceraldehyde 3-phosphate = dihydroxyacetone phosphate
- Phosphoenolpyruvate carboxykinase [GTP], mitochondrial (EC 4.1.1.32), 2 proteins: oxaloacetate + GTP = phosphoenolpyruvate + GDP + CO2
- Pyruvate carboxylase 1 (EC 6.4.1.1), 2 proteins: hydrogencarbonate + pyruvate + ATP = oxaloacetate + ADP + phosphate + H(+)
- Glyceraldehyde-3-phosphate dehydrogenase 3 (EC 1.2.1.12), 2 proteins: D-glyceraldehyde 3-phosphate + phosphate + NAD(+) = (2R)-3-phospho-glyceroyl phosphate + NADH + H(+)
- Triosephosphate isomerase, glycosomal (EC 5.3.1.1), 2 proteins: D-glyceraldehyde 3-phosphate = dihydroxyacetone phosphate
- Phosphoenolpyruvate carboxykinase (ATP), glycosomal (EC 4.1.1.49), 2 proteins: oxaloacetate + ATP = phosphoenolpyruvate + ADP + CO2
- L-serine dehydratase, alpha chain (EC 4.3.1.17), 2 proteins: L-serine = pyruvate + NH4(+)
- L-serine dehydratase, beta chain (EC 4.3.1.17), 2 proteins: L-serine = pyruvate + NH4(+)
- Fructose-1,6-bisphosphatase class 3 1 (EC 3.1.3.11), 1 protein: beta-D-fructose 1,6-bisphosphate + H2O = beta-D-fructose 6-phosphate + phosphate
- Fructose-1,6-bisphosphatase class 3 2 (EC 3.1.3.11), 1 protein: beta-D-fructose 1,6-bisphosphate + H2O = beta-D-fructose 6-phosphate + phosphate
- Fructose-1,6-bisphosphatase 1 class 2 (EC 3.1.3.11), 1 protein: beta-D-fructose 1,6-bisphosphate + H2O = beta-D-fructose 6-phosphate + phosphate
- L-serine dehydratase 1 (EC 4.3.1.17), 1 protein: L-serine = pyruvate + NH4(+)
- L-serine dehydratase 2 (EC 4.3.1.17), 1 protein: L-serine = pyruvate + NH4(+)
- Glyceraldehyde-3-phosphate dehydrogenase 2 (EC 1.2.1.59), 1 protein: D-glyceraldehyde 3-phosphate + phosphate + NADP(+) = (2R)-3-phospho-glyceroyl phosphate + NADPH + H(+); D-glyceraldehyde 3-phosphate + phosphate + NAD(+) = (2R)-3-phospho-glyceroyl phosphate + NADH + H(+)
- Probable L-serine dehydratase, beta chain (EC 4.3.1.17), 1 protein: L-serine = pyruvate + NH4(+)
- Pyruvate carboxylase 2 (EC 6.4.1.1), 1 protein: hydrogencarbonate + pyruvate + ATP = oxaloacetate + ADP + phosphate + H(+)
- Putative truncated L-serine dehydratase SDL1 (EC 4.3.1.17), 1 protein: L-serine = pyruvate + NH4(+)
- Putative truncated L-serine dehydratase YIL168W (EC 4.3.1.17), 1 protein: L-serine = pyruvate + NH4(+)
- Pyruvate carboxylase subunit B (EC 6.4.1.1), 1 protein: hydrogencarbonate + pyruvate + ATP = oxaloacetate + ADP + phosphate + H(+)
- Triosephosphate isomerase A (EC 5.3.1.1, 4.2.3.3), 1 protein: dihydroxyacetone phosphate = methylglyoxal + phosphate; D-glyceraldehyde 3-phosphate = dihydroxyacetone phosphate
- Triosephosphate isomerase B (EC 5.3.1.1, 4.2.3.3), 1 protein: dihydroxyacetone phosphate = methylglyoxal + phosphate; D-glyceraldehyde 3-phosphate = dihydroxyacetone phosphate
- Glucose-6-phosphate isomerase 3 (EC 5.3.1.9), 1 protein: alpha-D-glucose 6-phosphate = beta-D-fructose 6-phosphate
- Glucose-6-phosphate isomerase 4 (EC 5.3.1.9), 1 protein: alpha-D-glucose 6-phosphate = beta-D-fructose 6-phosphate
- Glucose-6-phosphate isomerase 1, chloroplastic (EC 5.3.1.9), 1 protein: alpha-D-glucose 6-phosphate = beta-D-fructose 6-phosphate
- Acid phosphatase (EC 3.1.3.2, 3.1.3.11), 1 protein: a phosphate monoester + H2O = an alcohol + phosphate; beta-D-fructose 1,6-bisphosphate + H2O = beta-D-fructose 6-phosphate + phosphate
- Putative triosephosphate isomerase (EC 5.3.1.1), 1 protein: D-glyceraldehyde 3-phosphate = dihydroxyacetone phosphate
